Lupus pathogenesis
Organism: Homo sapiens. WikiPathways WP5559.
Classified as: lupus erythematosus; T-helper 17 cell; macrophage; dendritic cell; B cell; T cell; plasma cell; lupus nephritis

Systemic lupus erythematosus (SLE) is an autoimmune disease in which the body’s immune system mistakenly attacks its own tissues.  It can lead to lupus nephritis, where the kidneys become inflamed.  This causes impaired kidney function and, in severe cases, kidney failure.  Lupus has an incidence of around 5 per 100,000 person-years, and affects women much more frequently than men.

The development of lupus nephritis involves a complex interplay among B cells, T cells, dendritic cells (DCs), and other immune components. Key pathogenic mechanisms include:

1.  Overactive B cells produce excessive autoantibodies, leading to the formation of immune complexes that deposit in the kidneys. These deposits trigger complement activation and subsequent inflammation.

2.  Autoreactive B cells present self-antigens to T cells, promoting persistent immune dysregulation and the release of pro-inflammatory cytokines.

3.  Dendritic cells display abnormal recognition and presentation of self-antigens, which initiates and sustains autoimmune responses targeting renal tissues.

4.  B cell differentiation into plasma cells is dysregulated, resulting in continuous production of nephritogenic autoantibodies.

Understanding these immunopathogenic processes is critical for the development of targeted therapies aimed at preventing or reversing the progression of lupus nephritis.

Inspired by Figure 2 in Su et al. (2024).

Interactions:
- [Ferroptosis] leads to cell
- cell leads to cell
- cell leads to Autoantibodies
- Autoantibodies leads to Formation and deposition of immune complexes
- Formation and deposition of immune complexes leads to Lupus nephritis
- TNFSF13B leads to TNFRSF13C
- cell leads to IFNA2
- cell leads to IL6
- cell leads to IL17A
- IFNA2 leads to Formation and deposition of immune complexes
- IL6 leads to Formation and deposition of immune complexes
- IL17A leads to Formation and deposition of immune complexes
- PDCD1 leads to CD274
- CD40 leads to CD40LG
- MHC II leads to TCR
- MHC leads to TCR
- (CD86, CD80) leads to CD28
- (CD80, CD86) leads to CD28
- ICOSLG leads to ICOS
- [NETosis] leads to BCR
- mitochondria leads to Maturation and activation of DC cells

Also drawn, without a connecting line: TLR4; TLR7; TLR9

Genes and proteins (18): TLR4, TLR7, TLR9, BCR, TNFSF13B, TNFRSF13C, CD274, CD40, ICOSLG, CD86, CD80, CD40LG, PDCD1, CD28, ICOS, IFNA2, IL17A, IL6

Linked pathways: NETosis; Ferroptosis
Diagram labels: B cell activation and differentation; Plasma cell; Th17 cell; Macrophage; T cell; Dendritic cell; B cell; Glomular basement membrane; Activating B cells to produce autoantibodies; T cell activation and differentation; Oxidized mitochondrial DNA
Notes on components:
- TNFSF13B: "BAFF" in source
- TNFRSF13C: "BAFFR" in source
- CD274: "PDL1" in source
- ICOSLG: "ICOSL" in source
- CD40LG: "CD40L" in source
- PDCD1: "PD1" in source
- IFNA2: "IFNA" in source
- IL17A: "IL17" in source
References:
- Su X et al. (2024) Systemic lupus erythematosus: pathogenesis and targeted therapy. Mol Biomed. PMID 39472388